Category: VCX/VCY
Organism: Homo sapiens
Source: UniProt family, family

Members (6):
BPY2, VCX, VCX2, VCX3A, VCX3B, VCY1B